Diphosphomevalonate decarboxylase (MVD1, UniProt P32377)

Organism: Saccharomyces cerevisiae S288C
EC: 4.1.1.33

Reactions catalysed
Adenosine triphosphate + (R)-5-Diphosphomevalonic acid => Adenosine diphosphate + Phosphate + Isopentenyl pyrophosphate + Carbon dioxide